Organism: Mus musculus
Source: miRTarBase
Content: experimentally tested microRNA to target interactions; genes are those of the organism named

Weak evidence from HITS-CLIP聽, PMID 24038734 (1):
Itga11

microRNA: hsa-miR-4739
